Ldhd (MGI:MGI:106428)
Organism: Mus musculus
Type: Gene Ontology causal activity model

Other statements:
- Ldhd (located in mitochondrion (part of brain)) [high throughput direct assay: PMID 14651853]
- Ldhd (located in mitochondrion (part of heart)) [high throughput direct assay: PMID 14651853]
- Ldhd (located in mitochondrion (part of liver)) [high throughput direct assay: PMID 14651853]
- Ldhd (located in mitochondrion (part of metanephros)) [high throughput direct assay: PMID 14651853]
- Ldhd (located in mitochondrion) [high throughput direct assay: PMID 18614015]